DPY19L2P4: innate immunity interactions
Curated in InnateDB. Organism: Homo sapiens.

- APP interacts with DPY19L2P4 (physical association). protein array, PMID 21832049